Pathway figure: DNA breakage formation induced by G4 stabilization
Paper: G-quadruplex–R-loop interactions and the mechanism of anticancer G-quadruplex binders. Giulia Miglietta, et al. Nucleic Acids Res. 2020 Dec 2;48(21):11942-11957. PMC7708042, F4
Automatic matches of the figure's words to Homo sapiens gene names (unchecked): DNA2, SSB, FEN1

Caption: Mechanisms of DNA breakage formation induced by G4 stabilization. (A) G4 can be bound by a nuclease (DNA2) that then cleaves the DNA strand. (B) G4s can be a barrier to DNA synthesis by DNA polymerases leading to either fork collapse and DNA damage or re-priming by a second DNA polymerase downstream to the G4 generating a single-strand break (SSB). The SSB then becomes a double-strand break (DSB) at the next round of DNA replication in daughter cells. (C) G4s can stabilize co-transcriptional R-loops which can cause replication/transcription conflicts (top) or activate a repair pathway generating DNA breaks (below). DNA and RNA are shown in green and red, respectively.
